Compound: 1,1-Dichloroethylene
KEGG compound C14039
Also called: Vinylidene chloride; 1,1-DCE

Properties:
Formula: C2H2Cl2
Exact mass: 95.9534
Mol weight: 96.94

Reactions:
1,1-Dichloroethylene + NADPH + Oxygen + H+ <=> 2,2-Dichloroacetaldehyde + NADP+ + H2O (R07088, EC 1.14.14.-)
1,1-Dichloroethylene + NADPH + Oxygen + H+ <=> 1,1-Dichloroethylene epoxide + NADP+ + H2O (R07089, EC 1.14.14.-)
1,1-Dichloroethylene + NADPH + Oxygen + H+ <=> Chloroacetyl chloride + NADP+ + H2O (R07090, EC 1.14.14.-)

Pathways:
Metabolism of xenobiotics by cytochrome P450 (map00980)

Cross-references:
CAS: 75-35-4
PubChem: 7846933
ChEBI: 34031
J-GLOBAL: J2.391D
